Ankib1: innate immunity interactions
Curated in InnateDB. Organism: Mus musculus.

Stat4 interacts with Ankib1 (transcriptional regulation; Ankib1 dna). chromatin immunoprecipitation array, CD4-positive helper T cell, PMID 19710469